Pathway: L-asparagine biosynthesis
Organism: Lactobacillus helveticus (strain DPC 4571)

Class: Amino-acid biosynthesis

Sub-pathway: L-asparagine from L-aspartate (ammonia route)
Step 1 of 1: Aspartate--ammonia ligase, gene asnA (lhv_2034), UniProt A8YTK7, EC 6.3.1.1
  L-aspartate + NH4(+) + ATP = L-asparagine + AMP + diphosphate + H(+) [RHEA:11372]
  Location: Cytoplasm
  Evidence for the pathway: by sequence model
